# RC complex

Organism: Bos taurus
Source: CORUM
Purification: anti bait coimmunoprecipitation;  molecular sieving;  ion exchange chromatography
Reference: PMID 8639537

ATP is required for the stability of the RC complex. PCNA is required to stabilize the RC complex to a DNA primer-end. Since several bovine proteins were not available in the UniProt database at the time of annotation, the orthologous proteins from mouse were taken.

Subunits (11):
- RFC5 (replication factor C subunit 5): Replication factor C subunit 5 
- RFC1 (replication factor C subunit 1): Replication factor C subunit 1 
- POLD2 (DNA polymerase delta 2, accessory subunit): DNA polymerase delta subunit 2 
- RFC2 (replication factor C subunit 2): Replication factor C subunit 2
- RFC4 (replication factor C subunit 4): Replication factor C subunit 4
- POLA2 (DNA polymerase alpha 2, accessory subunit): DNA polymerase alpha subunit B 
- PRIM2 (DNA primase subunit 2): DNA primase large subunit
- RFC3 (replication factor C subunit 3): Replication factor C subunit 3 
- POLA1 (DNA polymerase alpha 1, catalytic subunit): DNA polymerase alpha catalytic subunit
- POLD1 (DNA polymerase delta 1, catalytic subunit): DNA polymerase delta catalytic subunit 
- PRIM1 (DNA primase subunit 1): DNA primase small subunit

Functions: pre-replicative complex assembly involved in nuclear cell cycle DNA replication; DNA replication origin binding; DNA strand elongation involved in DNA replication; DNA binding; nucleus
